JNK signaling pathway mediated drug resistance
The Jun N-terminal kinases signaling pathway plays a “seesaw” role in ovarian carcinoma: a molecular aspect. Yingyu Dou, et al. J Ovarian Res. 2019;12:99. PMC6802331, F3

JNK signaling pathway mediated drug resistance. a NK signaling pathway mediated by the JNK signaling pathway in ovarian cancer can repair DNA damage through SIRT6/PARP1 or reduce the sensitivity of ovarian cancer tissues to chemotherapy by c-Jun. b Drug resistance mediated by JNK signaling pathway also involves microRNA. MiR-21 inhibits the expression of PDCD4 and promotes resistance, or the interaction between miR-134 and JNK signaling pathway promotes the activation of c-jun/ATF2 and promotes drug resistance

Candidate Homo sapiens genes, from OCR of the figure and alias matching: SIRT6, ATF2, PARP1, PDCD4
Candidate Mus musculus genes, from OCR of the figure and alias matching: Sirt6, Atf2, Parp1, Pdcd4
